precursor messenger RNA
Type: small molecule
Organism: Homo sapiens
Identifier: CHEBI:139356

Curated causal relations that act on it:
RNA Polymerase II (complex: POLR2D, POLR2M, POLR2C, POLR2E, POLR2A, POLR2B, POLR2I, POLR2H, POLR2J, POLR2K, POLR2F, POLR2G, POLR2L, POLR2M, POLR2J2, POLR2J3) up-regulates the quantity of precursor messenger RNA (small molecule) by chemical modification.
  Evidence (PMID 22260999; Homo sapiens): In eukaryotic cells, the RNA polymerase Pol I synthesizes the rRNA precursor, Pol II transcribes mRNAs and small non-coding RNAs (such as small nuclear RNAs), and Pol III produces tRNAs and other small RNAs.